Organism: Homo sapiens

Steps (the source gives no order; links and order are inferred where one step's product is used by another):

(1)
Inputs: DNA (RNA) + PGJ2 + RXRs/PPAR + 9cRA
Outputs: RXRs/PPAR/9cRA/PGJ2/DNA
Where:
  RXRs/PPAR = complex of RXRs, PPAR
  RXRs = any of Rxr beta short (RXRB), Rxr gamma (RXRG), Rxr beta long (RXRB), RXR alpha (RXRA)
  PPAR = any of PPAR gamma (PPARG), PPAR Delta (PPARD), PPAR alpha (PPARA)
  RXRs/PPAR/9cRA/PGJ2/DNA = complex of RXRs, PPAR/PGJ2, DNA (RNA), 9cRA
Evidence (PubMed): 8381967, 8389594, 7958963
Leads to: step 2

(2)
Inputs: p70S6K (RPS6KB1)
Outputs: p70S6K (RPS6KB1) {active, phosphorylated residue}
Inhibited by: RXRs/PPAR/9cRA/PGJ2/DNA
Evidence (PubMed): 16611854
Leads to: step 3

(3) Gene expression
Product: TGFB1
Activated by: p70S6K (RPS6KB1) {active, phosphorylated residue}
Evidence (PubMed): 16611854

(4) Complex assembly
Inputs: Vit D3 + RARs + VDR/VDR/DNA + RXRs
Outputs: RARs/VDR/DNA/Vit D3 + VDR/VDR/Vit D3 + RXRs/VDR/DNA/Vit D3
Where:
  RARs = any of Rar alpha1 (RARA), RAR gamma1 (RARG), Rar beta3 (RARB), Rar beta1 (RARB), Rar beta2 (RARB), RAR gamma2, Rar beta4 (RARB), Rar alpha2 (RARA)
  VDR/VDR/DNA = complex of 2 VDR, DNA (RNA)
  RARs/VDR/DNA/Vit D3 = complex of VDR, Vit D3, DNA (RNA), RARs
  VDR/VDR/Vit D3 = complex of Vit D3, 2 VDR
  RXRs/VDR/DNA/Vit D3 = complex of RXRs, VDR, Vit D3, DNA (RNA)
Evidence (PubMed): 8394351, 8060315, 8164684
Leads to: step 5, step 6

(5) Complex assembly
Inputs: 9cRA + RXRs/VDR/DNA/Vit D3
Outputs: VDR/Vit D3/DNA + RXRs/RXRs/DNA/9cRA
Where:
  VDR/Vit D3/DNA = complex of Vit D3, VDR, DNA (RNA)
  RXRs/RXRs/DNA/9cRA = complex of 2 RXRs, DNA (RNA), 9cRA
Evidence (PubMed): 8164684

(6) Complex assembly
Inputs: RARs/VDR/DNA/Vit D3 + ATRA + 9cRA
Outputs: RARs/RARs/DNA/9cRA {form 1} + VDR/Vit D3/DNA + RARs/RARs/DNA/9cRA {form 2}
Where:
  RARs/RARs/DNA/9cRA {form 1} = complex of DNA (RNA), 2 RARs, ATRA
  RARs/RARs/DNA/9cRA {form 2} = complex of DNA (RNA), 9cRA, 2 RARs
Evidence (PubMed): 8394351, 16181625, 8060315, 15284334

(7) Complex assembly
Inputs: Oxysterols + DNA (RNA) + RXRs/LXRs/DNA + 9cRA
Outputs: RXRs/LXRs/DNA/Oxysterols {active, form 1} + RXRs/LXRs/DNA/9cRA {active} + RXRs/LXRs/DNA/Oxysterols {active, form 2}
Where:
  Oxysterols = any of 4beta-hydroxycholesterol, 7alpha-Hydroxycholesterol, 24-Hydroxycholesterol, 27-Hydroxycholesterol
  RXRs/LXRs/DNA = complex of LXRs, RXRs, DNA (RNA)
  LXRs = any of LXRA (NR1H3), LXRB (NR1H2)
  RXRs/LXRs/DNA/Oxysterols {active, form 1} = complex of Oxysterols, LXRs, RXRs, DNA (RNA), 9cRA
  RXRs/LXRs/DNA/9cRA {active} = complex of LXRs, RXRs, DNA (RNA), 9cRA
  RXRs/LXRs/DNA/Oxysterols {active, form 2} = complex of Oxysterols, LXRs, RXRs, DNA (RNA)
Evidence (PubMed): 7744246, 8621574
Leads to: step 8, step 9, step 10, cholesterol transport

(8) Gene expression
Product: SREBP1c (SREBF1)
Activated by: RXRs/LXRs/DNA/Oxysterols {active, form 1}
Evidence (PubMed): 11287605

(9) Gene expression
Product: ABC1 (ABCA1)
Activated by: RXRs/LXRs/DNA/Oxysterols {active, form 1}
Evidence (PubMed): 12359143, 10858438

(10) Gene expression
Product: TNF-alpha
Location: extracellular region
Activated by: RXRs/LXRs/DNA/Oxysterols {active, form 1}
Evidence (PubMed): 11741944

(11)
Inputs: Src-1 (NCOA1) + TH + RARs/THRs/DNA/SMRT {inactive} + ATRA
Outputs: RARs/THRs/DNA/Src-1 {active} + SMRT (N-CoR2) (NCOR2)
Where:
  RARs/THRs/DNA/SMRT {inactive} = complex of THRs, SMRT (N-CoR2) (NCOR2), DNA (RNA), RARs
  THRs = any of THRA, THRB
  RARs/THRs/DNA/Src-1 {active} = complex of THRs, DNA (RNA), Src-1 (NCOA1), RARs
Evidence (PubMed): 15650024
Leads to: step 12

(12) Complex assembly
Inputs: DNA (RNA) + SMRT (N-CoR2) (NCOR2) + RARs/THRs
Outputs: RARs/THRs/DNA/SMRT {inactive}
Where:
  RARs/THRs = complex of THRs, RARs
Evidence (PubMed): 15650024
Leads to: step 11

(13) Complex assembly
Inputs: 9cRA + NUR77 (NR4A1) + RXRs
Outputs: RXRs/NUR77 [nucleus]
Where:
  RXRs/NUR77 = complex of RXRs, NUR77 (NR4A1)
Evidence (PubMed): 7705655, 15509776
Leads to: step 14

(14) Complex assembly
Inputs: BCL2 + RXRs/NUR77 [nucleus]
Outputs: RXRs/NUR77/BCL2
Inhibited by: 9cRA
Where:
  RXRs/NUR77/BCL2 = complex of RXRs, BCL2, NUR77 (NR4A1)
Evidence (PubMed): 15731112, 15509776

(15) Complex assembly
Inputs: RXRs/FXR + MED1 + 9cRA
Outputs: RXRs/FXR/9cRA/MED1
Enzyme or catalyst: Bile acids
Where:
  RXRs/FXR = complex of RXRs, FXR (NR1H4)
  RXRs/FXR/9cRA/MED1 = complex of MED1, RXRs, 9cRA, FXR (NR1H4)
Evidence (PubMed): 7760852, 15187081, 9223286

(16) Complex assembly
Inputs: RXR alpha (RXRA) + CCPG (FAM120B)
Outputs: RXR alpha/CCPG
Where:
  RXR alpha/CCPG = complex of RXR alpha (RXRA), CCPG (FAM120B)
Evidence (PubMed): 17595322

Participating genes (27): ABCA1, BCL2, FAM120B, MED1, NCOA1, NCOR2, NR1H2, NR1H3, NR1H4, NR4A1, P22932, PPARA, PPARD, PPARG, RARA, RARB, RARG, RPS6KB1, RXRA, RXRB, RXRG, SREBF1, TGFB1, THRA, THRB, TNF, VDR

Pathway: RXR and RAR heterodimerization with other nuclear receptor
NCI-Nature Pathway Interaction Database rxr_vdr_pathway

Outcomes:
- cholesterol transport: activated by: RXRs/LXRs/DNA/Oxysterols {active, form 1}